AATK
Type: protein
Organism: Homo sapiens
Identifier: Q6ZMQ8
Protein name: Serine/threonine-protein kinase LMTK1

Targets:
AATK down-regulates STK39 (indirect). PMID 17267545
AATK up-regulates CDK5R1 by binding. PMID 14521924